Text mining of the figure suggests these Homo sapiens genes: MTOR, PTEN, PDK1, KRAS, TSC1, TSC2, RHEB

Caption: Mechanism of tamoxifen resistance. The activation of the E2/ERα signaling pathway contributes to tamoxifen sensitivity. By contrast, the activation of the PI3K/AKT/mTOR signaling pathway leads to tamoxifen resistance. E2, oestrogen; ERα, estrogen receptor α; PIP2, phosphatidylinositol 4,5-bisphosphate; PIP3, phosphatidylinositol 3,4,5-trisphosphate; IRS, insulin receptor substrate; PTEN, phosphatase and tensin homolog; PDK1, 3-phosphoinositide-dependent protein kinase 1; TSC, tuberous sclerosis complex; mTORC1, target of rapamycin complex 1; 4E-BP1, eukaryotic translation initiation factor 4E binding protein; S6K, p70/85 S6 kinase; PPARγ, peroxisome proliferator-activated receptor gamma; Elf4e, eukaryotic initiation factor 4E
Paper: Crosstalk of methylation and tamoxifen in breast cancer (Review). Jin Shen, et al. Mol Med Rep. 2024 Oct;30(4). PMC11338244, F2
Pathway figure: Tamoxifen resistance
